Pathway: LPS core biosynthesis
Organism: Haemophilus influenzae (strain PittGG)

Class: Bacterial outer membrane biogenesis

Member: 3-deoxy-D-manno-octulosonic acid kinase, gene kdkA (CGSHiGG_04085), UniProt A5UG81, EC 2.7.1.166
  an alpha-Kdo-(2->6)-lipid IVA + ATP = a 4-O-phospho-alpha-Kdo-(2->6)-lipid IVA + ADP + H(+) [RHEA:74271]
  Location: Cell inner membrane; Peripheral membrane protein; Cytoplasmic side
  Function: Catalyzes the ATP-dependent phosphorylation of the 3-deoxy-D-manno-octulosonic acid (Kdo) residue in Kdo-lipid IV(A) at the 4-OH position.
  Evidence for the pathway: by sequence model
